Data on one enzyme class from the literature (BRENDA)
Natural substrates and products in Brassica rapa subsp. oleifera: (4E)-sphing-4-enine ceramide + ferrocytochrome b5 + O2 + H+ -> (4E,8E)-sphing-4,8-dienine ceramide + ferricytochrome b5 + H2O [Li 2011]
Cofactors in Brassica rapa subsp. oleifera: cytochrome b5 [Li 2011]
Localisation in Brassica rapa subsp. oleifera: membrane [Li 2011]
Variants in Brassica rapa subsp. oleifera: D208R (inactive) [Li 2011]; D210R (inactive) [Li 2011]; F59R (the mutant shows markedly decreased conversion rate compared to the wild type enzyme) [Li 2011]; G28R (the mutant shows slightly decreased conversion rate compared to the wild type enzyme) [Li 2011]; G368R (inactive) [Li 2011]; G52R (the mutant shows wild type activity) [Li 2011]; H63R (inactive) [Li 2011]; L369A (the mutant shows markedly decreased conversion rate compared to the wild type enzyme) [Li 2011]; L71R (the mutant shows wild type activity) [Li 2011]; N203R (inactive) [Li 2011]; Q372H (the mutant shows markedly decreased conversion rate compared to the wild type enzyme) [Li 2011]; T56R (the mutant shows slightly decreased conversion rate compared to the wild type enzyme) [Li 2011]; W190A (the mutant shows markedly decreased conversion rate compared to the wild type enzyme) [Li 2011]; W345A (the mutant shows markedly decreased conversion rate compared to the wild type enzyme) [Li 2011]; Y31A (the mutant shows slightly decreased conversion rate compared to the wild type enzyme) [Li 2011]
Cloning in Brassica rapa subsp. oleifera: mutant enzymes are expressed in Saccharomyces cerevisae strain INVScI [Li 2011]
Substrates and products in Populus tomentosa: C18-phytosphingenine + ferrocytochrome b5 + O2 + H+ -> (8Z)-C18-phytosphingenine + (8E)-C18-phytosphingenine + ferricytochrome b5 + H2O [Li 2014]
Cofactors in Populus tomentosa: cytochrome b5 [Li 2014]
Function in Populus tomentosa: physiological function (transgenic yeasts expressing isoform D8A exhibits enhanced aluminum tolerance) [Li 2014]; physiological function (transgenic yeasts expressing isoform D8B exhibits enhanced aluminum tolerance) [Li 2014]
Source tissue in Populus tomentosa: leaf [Li 2014]; root [Li 2014]
Cloning in Populus tomentosa: expressed in Saccharomyces cerevisiae [Li 2014]
Substrates and products in Brassica rapa: C18-phytosphingenine + ferrocytochrome b5 + O2 + H+ -> (8Z)-C18-phytosphingenine + (8E)-C18-phytosphingenine + ferricytochrome b5 + H2O [Li 2012]
Cofactors in Brassica rapa: cytochrome b5 [Li 2012]
Function in Brassica rapa: physiological function (the enzyme provides enhanced aluminium tolerance) [Li 2012]
Localisation in Brassica rapa: endoplasmic reticulum [Li 2012]
Cloning in Brassica rapa: expressed in Saccharomyces cerevisiae, Arabidopsis thaliana, and Nicotiana benthamiana [Li 2012]
Substrates and products in Kluyveromyces lactis: 4-hydroxysphinganine + ferrocytochrome b5 + O2 + H+ -> 4-hydroxy-trans-8-sphingenine + ferricytochrome b5 + H2O [Takakuwa 2002]
Cofactors in Kluyveromyces lactis: cytochrome b5 [Takakuwa 2002]
Subunits in Kluyveromyces lactis: x * 66500, calculated from amino acid sequence [Takakuwa 2002]; x * 67100, calculated from amino acid sequence [Takakuwa 2002]
Molecular weight in Kluyveromyces lactis: 66500 Da (x * 66500, calculated from amino acid sequence) [Takakuwa 2002]; 67100 Da (x * 67100, calculated from amino acid sequence) [Takakuwa 2002]
Cloning in Kluyveromyces lactis: expressed in Saccharomyces cerevisiae [Takakuwa 2002]
Substrates and products in Lachancea kluyveri: no activity with 4-hydroxysphinganine [Takakuwa 2002]
Cofactors in Lachancea kluyveri: cytochrome b5 [Takakuwa 2002]
Subunits in Lachancea kluyveri: x * 66500, calculated from amino acid sequence [Takakuwa 2002]; x * 67100, calculated from amino acid sequence [Takakuwa 2002]
Molecular weight in Lachancea kluyveri: 66500 Da (x * 66500, calculated from amino acid sequence) [Takakuwa 2002]; 67100 Da (x * 67100, calculated from amino acid sequence) [Takakuwa 2002]
Cloning in Lachancea kluyveri: expressed in Saccharomyces cerevisiae [Takakuwa 2002]
Natural substrates and products in Thalassiosira pseudonana: (4E)-sphing-4-enine ceramide + ferrocytochrome b5 + O2 + H+ -> (4E,8E)-sphing-4,8-dienine ceramide + ferricytochrome b5 + H2O [Tonon 2005]; sphinganine + ferrocytochrome b5 + O2 + H+ -> ? (the enzyme shows strong preference for dihydroxylated substrates) [Tonon 2005]
Cofactors in Thalassiosira pseudonana: cytochrome b5 [Tonon 2005]
Cloning in Thalassiosira pseudonana: expressed in Saccharomyces cerevisiae strain InvSc1 [Tonon 2005]
Substrates and products in Ribes nigrum: C18-phytosphingosine + ferrocytochrome b5 + O2 + H+ -> (8Z)-C18-phytosphingenine + (8E)-C18-phytosphingenine + ferricytochrome b5 + H2O [Song 2014]
Cofactors in Ribes nigrum: cytochrome b5 [Song 2014]
Localisation in Ribes nigrum: membrane [Song 2014]
Cloning in Ribes nigrum: expressed in Saccharomyces cerevisiae [Song 2014]
Natural substrates and products in Candida albicans: (4E)-sphing-4-enine ceramide + ferrocytochrome b5 + O2 + H+ -> (4E,8E)-sphing-4,8-dienine ceramide + ferricytochrome b5 + H2O [Oura 2008]
Cofactors in Candida albicans: cytochrome b5 [Oura 2008]
Function in Candida albicans: physiological function (disruption of the DELTA8-sphingolipid desaturase gene leads to a decreased hyphal growth rate compared with the wild type strain) [Oura 2008]
Substrates and products in Kluyveromyces lactis IFO 1090: 4-hydroxysphinganine + ferrocytochrome b5 + O2 + H+ -> 4-hydroxy-trans-8-sphingenine + ferricytochrome b5 + H2O [Takakuwa 2002]
Substrates and products in Lachancea kluyveri IFO 1685: no activity with 4-hydroxysphinganine [Takakuwa 2002]

Natural substrates and products in Candida albicans TUA6: (4E)-sphing-4-enine ceramide + ferrocytochrome b5 + O2 + H+ -> (4E,8E)-sphing-4,8-dienine ceramide + ferricytochrome b5 + H2O [Oura 2008]

Enzyme: EC 1.14.19.18: sphingolipid 8-(E)-desaturase.
Synonyms: 8 fatty acid desaturase, 8-sphingolipid desaturase, D8A, D8B, D8C, D8D, DELTA8-sphingolipid desaturase, DesB, SLD, sphinganine DELTA8-desaturase
Protein in Brassica rapa subsp. oleifera: D8A (G9I7G1) [Li 2011]
Names used in Brassica rapa subsp. oleifera: DELTA8-sphingolipid desaturase [Li 2011]
Protein in Populus tomentosa: D8B (W8DT12), D8A (W8DTJ8) [Li 2014]
Names used in Populus tomentosa: D8A (gene name, isoform) [Li 2014]; D8B (gene name, isoform) [Li 2014]; DELTA8-sphingolipid desaturase [Li 2014]
Protein in Brassica rapa: D8A (G9I7G1), D8B (H6U4I9), D8C (H6U4J0), D8D (H6U4J1) (D8A (G9I7G1): isoform D8A; subspecies Brassica rapa campestris, cultivar Jietou 2; D8B (H6U4I9): isoform D8B; subspecies Brassica rapa campestris, cultivar Jietou 2; D8C (H6U4J0): isoform D8C; subspecies Brassica rapa campestris, cultivar Jietou 2; D8D (H6U4J1): isoform D8D; subspecies Brassica rapa campestris, cultivar Jietou 2) [Li 2012]
Names used in Brassica rapa: D8A (isoform) [Li 2012]; D8B (isoform) [Li 2012]; D8C (isoform) [Li 2012]; D8D (isoform) [Li 2012]; DELTA8-sphingolipid desaturase [Li 2012]
Protein in Kluyveromyces lactis: SLD (Q8NKG8) [Takakuwa 2002]
Names used in Kluyveromyces lactis: DELTA8-sphingolipid desaturase [Takakuwa 2002]
Protein in Lachancea kluyveri: SLD (Q8NKG9) [Takakuwa 2002]
Names used in Lachancea kluyveri: DELTA8-sphingolipid desaturase [Takakuwa 2002]
Protein in Thalassiosira pseudonana: desB (Q4G2T2) [Tonon 2005]
Names used in Thalassiosira pseudonana: DELTA8-sphingolipid desaturase [Tonon 2005]; DesB [Tonon 2005]; sphinganine DELTA8-desaturase [Tonon 2005]
Protein in Ribes nigrum: studied in [Song 2014]
Names used in Ribes nigrum: D8D [Song 2014]; DELTA8-sphingolipid desaturase [Song 2014]
Protein in Candida albicans: studied in [Oura 2008]
Names used in Candida albicans: DELTA8-sphingolipid desaturase [Oura 2008]; SLD [Oura 2008]
Protein in Kluyveromyces lactis IFO 1090: SLD (Q8NKG8) [Takakuwa 2002]
Protein in Lachancea kluyveri IFO 1685: SLD (Q8NKG9) [Takakuwa 2002]

References:
[Takakuwa 2002] Takakuwa, N.; Kinoshita, M.; Oda, Y.; Ohnishi, M. Isolation and characterization of the genes encoding DELTA8-sphingolipid desaturase from Saccharomyces kluyveri and Kluyveromyces lactis (2002), Curr. Microbiol., 45, 459-461.
[Tonon 2005] Tonon, T.; Sayanova, O.; Michaelson, L.V.; Qing, R.; Harvey, D.; Larson, T.R.; Li, Y.; Napier, J.A.; Graham, I.A. Fatty acid desaturases from the microalga Thalassiosira pseudonana (2005), FEBS J., 272, 3401-3412.
[Oura 2008] Oura, T.; Kajiwara, S. Disruption of the sphingolipid DELTA8-desaturase gene causes a delay in morphological changes in Candida albicans (2008), Microbiology, 154, 3795-3803.
[Li 2011] Li, S.F.; Song, L.Y.; Zhang, G.J.; Yin, W.B.; Chen, Y.H.; Wang, R.R.; Hu, Z.M. Newly identified essential amino acid residues affecting DELTA8-sphingolipid desaturase activity revealed by site-directed mutagenesis (2011), Biochem. Biophys. Res. Commun., 416, 165-171.
[Song 2014] Song, L.; Zhang, Y.; Li, S.; Hu, J.; Yin, W.; Chen, Y.; Hao, S.; Wang, B.; Wang, R.; Hu, Z. Identification of the substrate recognition region in the DELTA6-fatty acid and DELTA8-sphingolipid desaturase by fusion mutagenesis (2014), Planta, 239, 753-763.
[Li 2014] Li, S.; Zhang, G.; Yuan, Y.; Wang, C.; Gao, W.; Deng, C.; Lu, L.; Hu, Z. Three homologous genes encoding functional DELTA8-sphingolipid desaturase in Populus tomentosa (2014), Genes Genomics, 36, 293-301.
[Li 2012] Li, S.; Song, L.; Yin, W.; Chen, Y.; Chen, L.; Li, J.; Wang, R.; Hu, Z. Isolation and functional characterisation of the genes encoding DELTA8-sphingolipid desaturase from Brassica rapa (2012), J. Genet. Genomics, 39, 47-59.